MIBiG BGC0002202: victorin

Organism: Bipolaris victoriae FI3 (NCBI taxon 930091)
Biosynthetic class: ribosomal, RiPP
Locus: AMCY02000016.1, positions 285171-309077. Evidence linking the locus to the compound: Knock-out studies; Enzymatic assays
Annotation: completeness unknown, quality questionable, entry retired (Missing gene annotations).

Compounds
- victorin

References: PMID 32929037, doi:10.1073/pnas.2010573117